Organism: Homo sapiens
Source: OmniPath curated transcription factor targets

Targets, with the resources that list them (2):
- EGR1 (early growth response 1): CollecTRI, DoRothEA, TRRUST; PMID 21968973
- MADCAM1 (mucosal vascular addressin cell adhesion molecule 1): CollecTRI, GEREDB, SIGNOR; PMID 10790368

Transcription factor: NKX2-3 (NK2 homeobox 3)
